Post-transcriptional regulation of cytokine expression and signaling
Post-transcriptional regulation of cytokine expression and signaling. Liang Guo, et al. Curr Trends Immunol. 2018;19:33-40. PMC6296478, F1

Transcripts shown in grey nodes contain GREs in their 3’UTRs. Transcripts shown in grey nodes and labeled with an asterisk (*) contain AREs in their 3’UTRs. This pathway diagram was built using Ingenuity Pathway Assistant Software.

Text mining of the figure suggests these Homo sapiens genes: MYD88, TOLLIP, ECSIT, TRAF6, TAB2, TAB1, STK4, SOCS3, RUNX3, RUNX1, SP1, TNFSF10
